gamma-terpinene
organism not stated, Comparative Toxicogenomics Database, MeSH C018669

Gamma-terpinene results in decreased activity of protein:
- MAOA (PMID 29844252)
